The Nutrient-sensing Ion-conducting Pore-forming-GerAA (NIP-GerAA) Family (TC 1.A.134)

Transporter Classification Database family. Class 1: Channels/Pores; subclass 1.A: α-Type Channels.

The Nutrient-sensing Ion-conducting Pore-forming GerAA (NIP-GerAA) Family Bacterial spores resist antibiotics and sterilization and can remain metabolically inactive for decades, but they can rapidly germinate and resume growth in response to nutrients (amino acids, sugars and nucelosides/tides). Broadly conserved receptors embedded in the spore membrane detect nutrients. Gao et al. 2023 found that these receptors form oligomeric membrane channels. Mutations predicted to widen the channel initiated germination in the absence of nutrients, whereas those that narrow it prevented ion release and germination in response to nutrients. Expressing receptors with widened channels during vegetative growth caused loss of membrane potential and cell death, whereas the addition of germinants to cells expressing wild-type receptors triggered membrane depolarization. Therefore, germinant receptors act as nutrient-gated ion channels such that ion release initiates exit from dormancy. GerAA is believed to be the ion channel component; GerAB is the nutrient sensor, and GerAC is a membrane surface lipoprotein (Gao et al. 2023). The NIP-GerAA family includes only the ion channel subunit.